Reaction: scyllo-inosose (MNXM1102164) + H(+) (MNXM1) + NADPH (MNXM738702) = myo-inositol (MNXM1105941) + NADP(+) (MNXM5)
Mass and charge balanced.
Compounds:
- scyllo-inosose (MNXM1102164; chebi:17811), C6H10O6, charge 0, SMILES O=C1[C@@H](O)[C@H](O)[C@@H](O)[C@H](O)[C@H]1O
- H(+) (MNXM1; mnx:PROTON), H, charge 1, SMILES [H+]
- NADPH (MNXM738702; chebi:57783), C21H26N7O17P3, charge -4, SMILES NC(=O)C1=CN([C@@H]2O[C@H](COP(=O)([O-])OP(=O)([O-])OC[C@H]3O[C@@H](N4C=NC5=C4N=CN=C5N)[C@H](OP(=O)([O-])[O-])[C@@H]3O)[C@@H](O)[C@H]2O)C=CC1
- myo-inositol (MNXM1105941; chebi:17268), C6H12O6, charge 0, SMILES O[C@H]1[C@H](O)[C@@H](O)[C@H](O)[C@@H](O)[C@H]1O
- NADP(+) (MNXM5; chebi:58349), C21H25N7O17P3, charge -3, SMILES NC(=O)C1=CC=C[N+]([C@@H]2O[C@H](COP(=O)([O-])OP(=O)([O-])OC[C@H]3O[C@@H](N4C=NC5=C4N=CN=C5N)[C@H](OP(=O)([O-])[O-])[C@@H]3O)[C@@H](O)[C@H]2O)=C1

The same reaction in each source database:
- ModelSEED: NADP + L-Inositol = NADPH + H+ + 2-Inosose

Names: Ketoinositol reductase; INOSR

Source identifiers: ModelSEED rxn30488
MetaNetX MNXR188258
